Methylglyoxal degradation in Escherichia coli O9:H4 (strain HS)

Class: Secondary metabolite metabolism

Sub-pathway: (R)-lactate from methylglyoxal
Step 2 of 2: Hydroxyacylglutathione hydrolase, gene gloB (EcHS_A0216), UniProt A7ZWF4, EC 3.1.2.6
  an S-(2-hydroxyacyl)glutathione + H2O = a 2-hydroxy carboxylate + glutathione + H(+) [RHEA:21864]
  Cofactors: Zn(2+)
  Evidence for the pathway: by sequence model
